Organism: Streptomyces coelicolor (strain ATCC BAA-471 / A3(2) / M145)

Member: tRNA (guanine-N(7)-)-methyltransferase, gene trmB (SCO4111), UniProt Q9F305, EC 2.1.1.33
  guanosine(46) in tRNA + S-adenosyl-L-methionine = N(7)-methylguanosine(46) in tRNA + S-adenosyl-L-homocysteine [RHEA:42708]
  Evidence for the pathway: by sequence model

Pathway: N(7)-methylguanine-tRNA biosynthesis (trna modification) in Streptomyces coelicolor (strain ATCC BAA-471 / A3(2) / M145).
